Caption: The schematic representation of pathways of six classical Mps biosynthesized by Monascus species
Paper: Genetic and Environmental Factors Influencing the Production of Select Fungal Colorants: Challenges and Opportunities in Industrial Applications. Lan Lin, et al. J Fungi (Basel). 2023 May;9(5). PMC10219082, F2
Pathway figure: Genetic and Environmental Factors Influencing the Production of Select Fungal Colorants: Challenges and Opportunities in Industrial Applications
